D-xylose degradation in Aspergillus fumigatus (strain CBS 144.89 / FGSC A1163 / CEA10) (Neosartorya fumigata)

Class: Carbohydrate metabolism

Member: Probable NAD(P)H-dependent D-xylose reductase xyrA, gene xyrA, UniProt B0XNR0, EC 1.1.1.430, 1.1.1.431
  D-xylose + NADH + H(+) => xylitol + NAD(+) [RHEA:27441]
  D-xylose + NADPH + H(+) => xylitol + NADP(+) [RHEA:27445]
  Evidence for the pathway: by similarity
